Linuron
Danio rerio, Comparative Toxicogenomics Database, MeSH D008044

Linuron results in decreased expression of mRNA:
- gad1b (PMID 32712134)

Linuron results in increased expression of mRNA:
- nrxn1a (PMID 33925709)

Interactions in context:
- Linuron binds to and results in increased activity of ESR2B protein (PMID 33049310)
- Linuron promotes the reaction [[K-12 lipopolysaccharide co-treated with Cuprizone] results in increased expression of NOS2A mRNA] (PMID 30661753)

Effects on cell and tissue processes:
- Linuron results in decreased aerobic respiration, in Embryo, Nonmammalian (PMID 32712134)
- Linuron affects blood coagulation, in Embryonic Structures, Blood (PMID 24992288)
- Linuron affects embryo development, in Pericardium (PMID 32712134)
- Linuron affects embryo development, in Yolk Sac (PMID 32712134)
- Linuron affects embryo development, in Spine (PMID 32712134)
- Linuron results in decreased heart contraction, in Embryo, Nonmammalian (PMID 36935584)
- Linuron results in decreased locomotion, in Embryo, Nonmammalian (PMID 32712134)
- Linuron affects locomotory behavior (PMID 29078070)
- Linuron affects phosphatidylcholine metabolic process, in Embryo, Nonmammalian (PMID 36935584)
- [Linuron affects phosphatidylcholine metabolic process] which results in increased abundance of Phosphatidylcholines, in Embryo, Nonmammalian (PMID 36935584)
- Linuron affects triglyceride metabolic process, in Embryo, Nonmammalian (PMID 36935584)
- [Linuron affects triglyceride metabolic process] which results in increased abundance of Triglycerides, in Embryo, Nonmammalian (PMID 36935584)
